MNXR96684: Chlorophyllide b transport, lumen

Reaction: Chlorophyllide b (MNXM741348) [side 1] = Chlorophyllide b (MNXM741348) [side 2]
Mass and charge balanced. Transport between compartments.
Compounds:
- Chlorophyllide b (MNXM741348; biggM:chldb)

The same reaction in each source database:
- BiGG CHLDBtu (Chlorophyllide b transport, lumen): Chlorophyllide b [u] = Chlorophyllide b [chloroplast]
